Pathway figure: Z-nucleic acid-dependent inflammatory signaling pathway
Paper: How Z-DNA/RNA binding proteins shape homeostasis, inflammation, and immunity. Chun Kim. BMB Rep. 2020 Sep 30;53(9):453-457. PMC7526978, Fig. 2
Automatic matches of the figure's words to Homo sapiens gene names (unchecked): MLKL, RIPK3, RIPK1, ZBP1

Caption: Z-nucleic acid-dependent inflammatory signaling pathway. ADAR1p150 and ZBP1 seem to recognize stress-induced Z-conformational nucleic acids. Although it is not experimentally demonstrated yet, the potential interplay between ADAR1p150 and ZBP1 is expected since both proteins are interferon-inducible and equally recog-nize Z-DNA/RNA through their Zα domains. The double-headed arrow indicates the nucleocytoplasmic shuttling of ADAR1p150 and ZBP1. While Z-nucleic acid-triggered ZBP1-dependent cell death pathway is currently actively being investigated, Z-DNA/RNA-dependent function of ADAR1p150 is still largely unknown. Some viruses such as vaccinia virus (VACV) can prevent host Z-DNA/RNA sensing by their Zα domain-bearing E3L protein. The mechanisms of signaling pathways with dashed lines are less well-established. Even though RIPK1-dependent NF-kB activation is well-known, how Z-DNA/RNA-dependent ZBP1 complex signals to RIPK1 remains elusive.
